benzo(a)pyrene-3,6-quinol
Homo sapiens, Comparative Toxicogenomics Database, MeSH C054191

Interactions in context:
- UGT1A6 protein results in increased glucuronidation of benzo(a)pyrene-3,6-quinol (PMID 7786300)
- UGT1A7 protein results in increased glucuronidation of benzo(a)pyrene-3,6-quinol (PMID 7786300)
